# dme-bantam-3p

Organism: Drosophila melanogaster
Source: miRTarBase
Content: experimentally tested microRNA to target interactions; genes are those of the organism named

Repressed targets with strong evidence (1):
- hid (head involution defective): Luciferase reporter assay; GFP reporter assay, Northern blot; PMID 17893677, 12679032, 15738385
